choline degradation I

Source: MetaCyc pathway diagram

Identifier: CHOLINE-BETAINE-ANA-PWY

Processes:
1. choline + A <=> A(H2) + betaine aldehyde
   catalysed by: BetA; BetA (inhibited by Ag+, iodoacetate, p-chloromercuribenzoate, Cu2+, Mn2+, Hg2+); choline dehydrogenase; BetA [membrane]; peroxisomal choline monooxygenase
2. H2O + betaine aldehyde + NAD+ <=> glycine betaine + NADH + 2 H+
   catalysed by: betaine aldehyde / aminoaldehyde dehydrogenase [peroxisome]; betaine aldehyde dehydrogenase; α-aminoadipic semialdehyde dehydrogenase; BetB; GbsA; BetB (needs or is activated by K+) (inhibited by choline, N-dimethylethanolamine, Hg2+, 3-methylbutanal, D-glyceraldehyde, Zn2+, acetaldehyde, butyrylcholine, trimethylacetaldehyde, N-monomethylethanolamine, benzaldehyde, phenylacetaldehyde, p-chloromercuribenzoate, tetramethylammonium); GbsA (needs or is activated by K+, glycine betaine, NADP+, NAD+, pro)
